Deposition of Energy leads to Occurrence of Cataracts (part 2 of 2)
Merriam et al., 1984 | In vivo, rats received head-only exposure to 0.01, 0.05, 0.25, 1, 3.5 Gy of argon (570 MeV/amu). Merriam-Focht grading following slit lamp examination. | In rats irradiated with 40Ar, 1 Gy resulted in stage 3-3.5 cataracts, while the results of lower doses were cataracts of stage <2.5.
Cleary et al., 1972 | In vivo, rabbit lenses were locally exposed to 0.25-10 Gy of protons (100 MeV) with slit lamp observation and opacity grading. | In rabbits irradiated with 25-100 rad of protons, cataracts severity reached stage 5, 3.5, and 2 after exposure to 100, 50, and 25 rad, respectively.
Arefpour et al., 2021 | Humans (both sexes) with head and neck cancer were exposed to radiation therapy ranging from 0-22 Gy) for treatment. Lens opacity was measured in 3 and 6 months after radiation therapy. | the analysis of the data derived from radiotherapy patients exposed to doses of radiation using a linear accelerator ranging from 0-22 Gy showed an exponential dose response relationship with maximum lens opacity observed after 3 months post-exposure.
McCarron et al., 2022 | In vivo, mixed sex mouse models of lenses were exposed to 0.5, 1, 2 Gy of 60Co γ-irradiation with a dose-rate of 0.063 and 0.3 Gy min-1 and the maximum opacification were measured 1-18 months post-irradiation. | Mice irradiated to 0.5, 1, 2 Gy 60Co γ-rays at a dose-rate of 0.063 and 0.3 Gy min-1 resulted in an increased incidence of lens opacity in a dose response manner.
Time Concordance
Reference | Experiment Description | Result
Cucinotta et al., 2001 | In vivo, mixed sex human lenses exposed to averages of 45 mGy or 3.6-4.7 mGy of radiation from space travel with slit lamp microscopy to grade opacity severity. | In astronauts immediately occupationally exposed to space radiation (average lens dose of 3.6 mSv) cataract probability slowly increased with time since exposure, with a particularly large increase to 25% 16 years after the average exposure.
Gragoudas et al., 1995 | In vivo, mixed sex lenses of uveal melanoma patients that had undergone fractionated radiotherapy exposed to 70 cobalt gray equivalent (CGE) of protons with subjective cataract grading based on opacity and lens changes. | In humans exposed immediately to 70 CGE of protons, cataracts were detected ~2 months post-irradiation. By 36 months post-irradiation, there was a 20% increase in cataract prevalence detected in patients with <50% area of lens exposed to radiation. In patients with >50% area of lens exposed, there was an 80% prevalence of cataracts.
Meecham et al., 1994 | In vivo, lenses of uveal melanoma patients that had undergone fractionated radiotherapy exposed to 48-80 GyE of helium ions with subjective lens grading. | In humans exposed immediately 48-80 GyE, cataracts were detected <2 years post-irradiation. By 4 years post-irradiation, nearly 100% of the patients with 76~100% irradiated lens area had cataracts. In comparison, the prevalence was ~10% for the patients with 0~25% irradiated lens area. This prevalence increased to ~20% by 14 years post-irradiation.
Char et al., 1998 | In vivo, mixed sex lenses of uveal melanoma patients that had undergone fractionated radiotherapy exposed to 50-80 GyE of helium ions with subjective lens grading. | In humans exposed immediately 50-80 GyE, cataracts were detected <2 years post-irradiation. By 4 years post-irradiation, 90% of the patients with 75~100% irradiated lens area had cataracts. In comparison, the prevalence was ~10% for the patients with 0~24% irradiated lens area. This prevalence increased to ~70% by 16 years post-irradiation.
Upton et al., 1956 | In vivo, mixed sex mice, rats, and guinea pigs exposed to various doses of neutrons with opacity grading system. The cyclotron fast neutrons had dose rate of 60-125 rep/min. Fast neutrons from a Po-B source had energies of 2-3 MeV and a dose rate of 1-4 rep/h. | In mice, rats, and guinea pigs that were immediately administered 90-180 reps (equivalent dose to 0.837-1.674 Gy) of cyclotron fast neutrons, cataracts were detected in <5 months post-irradiation. Rats irradiated with 180 reps reached the highest severity of cataracts in <20 months, but not so for guinea pigs exposed to the same dosage. In mice irradiated with either 0.45 or 1.8 Gy of fission neutrons or 1.3-37.3 reps Po-B neutrons, cataracts were detected in <5 months.
Worgul et al., 1996 | In vivo, mixed sex rat eyes exposed to 2-250 mGy of neutrons with modified Merriam-Focht opacity grading. The irradiating neutrons had an energy of 440 keV and a dose rate of 8 mGy/min. | In rats immediately irradiated with 2-250 mGy neutrons, cataracts were detected (0.5 grade) within 20 weeks. Rats exposed to 2 mGy showed a maximum cataract severity within 60 weeks, while rats exposed to 250 mGy showed a maximum cataract severity within 20 weeks.
Riley et al., 1991 | In vivo, male rats received head-only exposure to 0, 0.1, 0.5, 1, 2 Gy of 56Fe with subjective opacification grading. The 56Fe had an energy of 600 MeV/A and an LET of 190 keV/µm. | In rats treated immediately with 0.1-2 Gy 56Fe, cataracts were detected within 20 weeks. Rats exposed to 2 Gy had stage 3.5 cataracts at 80 weeks post-irradiation.
Wu et al., 1994 | In vivo, rat lenses exposed to 25-50 cGy of 56Fe with Merriam-Focht scoring of opacification. The 56Fe had an energy of 450 keV/amu. | In rats irradiated immediately with 25 and 50 cGy from 56Fe, cataracts were detected within 10 weeks. By 40 weeks post-irradiation, the cataracts had reached stage 2 and stage 2.5, respectively, from the two different doses.
Worgul et al., 1993; Worgul et al., 1995 | In vivo, rats received head-only exposure to 1, 2, 5, 25, and 50 cGy of 56Fe with an energy of 450 keV/amu and an LET of 190 keV/µm. Merriam-Focht scoring was used to quantify opacities. | In rats exposed immediately to 10-50 cGy 56Fe, cataracts were detected within 10 weeks. By 110 weeks post-irradiation, cataracts reached stage 3 or higher from exposure to 50 cGy.
Lett et al., 1986; Cox et al., 1992 | In vivo, rabbit lenses exposed to 0.05, 0.1, 0.25, 0.5, 0.75, 1, 2, 3, 4 Gy of 56Fe with slit lamp microscopy and opacification grading. The 56Fe had an LET of 223 keV/µm. | In rabbits irradiated immediately with 0.5-2 Gy 56Fe, stage 1 cataracts were detected at ~150 days post-irradiation (Lett et al., 1986) Severity remained steady at 150~600 days post-irradiation. The study was continued by Cox et al. (1992), who observed cataracts greater than stage 1 in the rabbits six years post-irradiation.
Medvedovsky et al., 1994 | In vivo, male mice exposed to 5, 10, 20, 40, 150, 360, 504 cGy of 56Fe with modified Merriam-Focht grading. The 56Fe had energy of 600 MeV/amu and an LET of 175 keV/µm. | Mice immediately irradiated with 5-40 cGy 56Fe showed cataract formation in ~40 weeks. Mice treated with all doses reached 100% cataract prevalence prior to 120 weeks post-irradiation.
Brenner et al., 1993 | In vivo, rats received head-only exposure to 0.01, 0.02, 0.05, 0.25, 0.5 Gy of 56Fe with slit lamp examination and Merriam-Focht grading. | Rats were immediately exposed to 0.01-0.5 Gy 56Fe. Cataracts were detected at ~10 weeks post-irradiation for doses of 0.05-0.5 Gy and ~50 weeks for doses of 0.01 Gy. All doses reached 100% cataract prevalence prior to 80 weeks post-irradiation.
Merriam et al., 1984 | In vivo, rats received head-only exposure to 0.01, 0.05, 0.25, 1, 3.5 Gy of argon (570 MeV/amu). Merriam-Focht grading following slit lamp examination. | In rats immediately irradiated with 40Ar, mild stage cataracts were detected ~10 weeks post-irradiation for all doses. Cataracts were observed up to stage 3.5 by ~50 weeks post-irradiation.
Cox et al., 1992 | In vivo, monkeys were exposed to 1.25, 2.5, 5, 7.5 Gy of protons (55 MeV) with slit lamp examination and subjective opacification grading. | In rhesus monkeys immediately exposed to proton doses of 1.25 Gy, cataracts were detected 20-22 years post-irradiation, and the severity increased slightly to stage ~1 after 25 years.
Cleary et al., 1972 | In vivo, rabbit lenses were locally exposed to 0.25-10 Gy of protons (100 MeV) with slit lamp observation and opacity grading. | In rabbits immediately irradiated with 25-100 rad of protons, cataracts were detected <0.5 years post-irradiation. By 1 year post-irradiation, severity increased to stage 5 at the highest. At 1.5 years post-irradiation, cataract severity remained constant.
McCarron et al., 2022 | In vivo. Female and male 8–12-week-old Ptch1+/-/CD1 and CD1 mice received whole-body exposure to 60Co γ-rays with doses of 05, 1, and 2 Gy, and dose rates of 0.063 and 0.3 Gy/min. Lens opacification was measured via Scheimpflug imaging. | In mice immediately exposed to 1 Gy, the two largest maximum opacification values were 35 and 27%, detected in female Ptch1+/-/CD1 mice 15 and 16 months after exposure. Generally, the maximum opacification increased as time post-irradiation increased.
Arefpour et al., 2021 | Humans (both sexes) with head and neck cancer were exposed to radiation therapy ranging from 0-22 Gy) for treatment. Lens opacity was measured in 3 and 6 months after radiation therapy. | The analysis of the data derived from radiotherapy patients exposed to doses of radiation using a linear accelerator ranging from 0-22 Gy showed a time response relationship with maximum lens opacity observed after 3 months post-exposure.

Time scale:
The lag time of cataract development is inversely related to radiation dose in humans. At high doses, lens opacities or cataracts can develop within months of radiation administration (Hamada, 2017). Based on an acute exposure of ~0.5 Gy, it takes >20 years to develop cataracts that impairs vision (ICRP, 2012). Mathematical modelling by Sakashita et al. (2019) estimated a latency period of 5 years to produce cataracts.

Feedback loops:
N/A

Taxonomic applicability:
This KER is supported by a large body of literature and is plausible in all life stages, sexes, and organisms that have a clear lens for vision. Due to the large volume of studies, only in vivo studies were examined. The majority of the evidence supports adult humans, mice, and rats, and is not sex specific however, there is evidence supporting all ages, and sexes, as well as rabbits, voles, monkeys, guinea pigs, and rainbow trout.

References:
Abdelkawi, S. (2012), “Lens crystallin response to whole body irradiation with single and fractionated doses of gamma radiation”, International Journal of Radiation Biology, Vol.88/8, Informa UK Ltd, London, https://doi.org/10.3109/09553002.2012.695097.
Ainsbury, E. et al. (2021), “Radiation-induced lens opacities: Epidemiological, clinical and experimental evidence, methodological issues, research gaps and strategy”, Environment International, Vol.146, Elsevier Ltd, London, https://doi.org/10.1016/j.envint.2020.106213.
Ainsbury, E. et al. (2016), “Ionizing Radiation Induced Cataracts: Recent Biological and Mechanistic Developments and Perspectives for Future Research”, Mutation Research - Reviews in Mutation Research, Vol.770, Elsevier, Amsterdam, https//doi.org/10.1016/j.mrrev.2016.07.010.
Ainsworth, E. J. (1986), “Early and Late Mammalian Responses to Heavy Charged Particles”, Advances in Space Research, Vol.6/11, Elsevier, Amsterdam, https://doi.org/10.1016/0273-1177(86)90288-7.
Ainsworth, E. J. et al. (1981), “Cataract Production in Mice by Heavy Charged Particles”, US Department of Energy, Berkeley, https//doi.org/10.2172/6395022.
Arefpour, A. M. et al. (2021),. “Evaluating Dose-response of Cataract Induction in Radiotherapy of Head and Neck Cancers Patients”,. Journal of biomedical physics & engineering, Vol.11/1, https://doi.org/10.31661/jbpe.v0i0.834.
Azizova, T. V. et al. (2018), “Risk of various types of cataracts in a cohort of Mayak workers following chronic occupational exposure to ionizing radiation”, European Journal of Epidemiology, Vol. 33/12, Springer, https://doi.org/10.1007/s10654-018-0450-4
Azizova, T. V. et al. (2019), “Risk of cataract removal surgery in Mayak PA workers occupationally exposed to ionizing radiation over prolonged periods”, Radiation and Environmental Biophysics, Vol. 58, Springer, Germany, https://doi.org/10.1007/s00411-019-00787-0
Bahia, S. et al. (2018), “Oxidative and Nitrative Stress-Related Changes in Human Lens Epithelial Cells Following Exposure to X-Rays", International Journal of Radiation Biology, Vol.94/4, Informa, London, https://doi.org/10.1080/09553002.2018.1439194. 
Barnard, S. et al. (2022), “Lens Epithelial Cell Proliferation in Response to Ionizing Radiation”, Radiation Research, Vol.197, Radiation Research Society, Indianapolis, https://doi.org/10.1667/RADE-20-00294.1.
Bateman, J.L., V.P. Bond, and H.H. Rossi. (1963), “Lens Opacification in Mice Exposed to Monoenergetic Fast Neutrons”, US Department of Energy, Upton, https://doi.org/10.2172/4163234.
Bigsby, R. M. et al. (2009), “Ovarian hormone modulation of radiation-induced cataractogenesis: dose-response studies”, Investigative Ophthalmological Visual Sciences, Vol. 50/7, https://doi.org/10.1167/iovs.08-3262
Blakely, E. (2012), “Lauriston S. Taylor lecture on radiation protection and measurements: What makes particle radiation so effective?”, Health Physics, Vol.103/5, Lippincott, Williams and Wilkins Ltd, Philadelphia, https://doi.org/10.1097/HP.0b013e31826a5b85.
Blakely, E. A. et al. (2010), “Radiation cataractogenesis: epidemiology and biology”, Radiation Research, Vol. 173/5, The Radiation Research Society, United States, https://doi.org/10.1667/RRXX19.1
Bouffler, S. et al. (2012), “Radiation-Induced Cataracts: The Health Protection Agency’s Response to the ICRP Statement on Tissue Reactions and Recommendation on the Dose Limit for the Eye Lens”, Journal of radiological protection : official journal of the Society for Radiological Protection, Vol.32/4, IOP Publishing, Bristol, https://doi.org/10.1088/0952-4746/32/4/479.
Brenner, D.J. et al. (1993), “Accelerated Heavy Particles and the Lens. VIII. Comparisons between the Effects of Acute Low Doses of Iron Ions (190 KeV/Microns) and Argon Ions (88 KeV/Microns)”, Radiation Research, Vol.133/2, Radiation Research Society, Indianapolis, https://doi.org/10.2307/3578357.
Char, D.H., S.M. Kroll, and J. Castro. (1998), “Ten-Year Follow-Up of Helium Ion Therapy for Uveal Melanoma”, American Journal of Ophthalmology, Vol.125/1, Elsevier, Amsterdam, https://doi.org/10.1016/S0002-9394(99)80238-4.
Chodick, G. et al. (2016), “The risk of cataract among survivors of childhood and adolescent cancer: a report from the childhood cancer survivor study”, Radiation Research, Vol. 185/4, Radiation Research Society, Indianapolis, https://doi.org/10.1667/RR14276.1.
Chodick, G. et al. (2008), “Risk of cataract after exposure to low doses of ionizing radiation: a 20-year prospective cohort study among US radiologic technologists”, American Journal of Epidemiology, Vol. 168/6, Oxford University Press, https://doi.org/10.1093/aje/kwn171
Choshi, K. et al. (1983), “Ophthalmologic Changes Related to Radiation Exposure and Age in Adult Health Study Sample, Hiroshima and Nagasaki”, Radiation Research, Vol.96/3, Radiation Research Society, Indianapolis, https://doi.org/10.2307/3576122.
Chylack, L.T. Jr et al. (2012), “NASCA Report 2: Longitudinal Study of Relationship of Exposure to Space Radiation and Risk of Lens Opacity”, Radiation Research, Vol.178/1, Radiation Research Society, Indianapolis, htps://doi.org/10.1667/RR2876.1.
Chylack, L.T. Jr et al. (2009), “NASA Study of Cataract in Astronauts (NASCA). Report 1: Cross-Sectional Study of the Relationship of Exposure to Space Radiation and Risk of Lens Opacity”, Radiation Research, Vol.172/1, Radiation Research Society, Indianapolis, https://doi.org/10.1667/RR1580.1.
Cleary, S.F. et al. (1972), “X-Ray and Proton Induced Lens Changes in the Rabbit”, Health Physics, Vol.23/4, Lippincott Williams & Wilkins, Philadelphia, https://doi.org/10.1097/00004032-197210000-00001.
Cox, A.B. et al. (1992), “Late Cataractogenesis in Primates and Lagomorphs after Exposure to Particulate Radiations”, Advances in Space Research, Vol.12/2–3, Elsevier, Amsterdam, https://doi.org/10.1016/0273-1177(92)90133-I.
Cox, A.B. et al. (1983), “Cataractogenesis from High-LET Radiation and the Casarett Model”, Advances in Space Research, Vol.3/8, Elsevier, Amsterdam, https://doi.org/10.1016/0273-1177(83)90191-6.
Cucinotta, F.A. et al. (2001), “Space Radiation and Cataracts in Astronauts”, Radiation Research, Vol.156/5 Pt 1, Radiation Research Society, Indianapolis, https://doi.org/10.1667/0033-7587(2001)156[0460:SRACIA]2.0.CO;2.
Dauer, L.T. (2018), “Seeing through a glass darkly and taking the next right
steps”, European Journal of Epidemiology, Vol.33/12, Springer Science + Business Media, Berlin, https://doi.org/10.1007/s10654-018-0458-9.
Dauer, L.T. et al. (2017), “Guidance on Radiation Dose Limits for the Lens of the Eye: Overview of the Recommendations in NCRP Commentary No. 26”, International Journal of Radiation Biology, Vol.93/10, Informa, London, https://doi.org/10.1080/09553002.2017.1304669.
de Jager, T.L., Cockrell, A.E., Du Plessis, S.S. (2017), “Ultraviolet Light Induced Generation of Reactive Oxygen Species”, in Ultraviolet Light in Human Health, Diseases and Environment. Advances in Experimental Medicine and Biology, Springer, Cham, https://doi.org/10.1007/978-3-319-56017-5_2
De Stefano, I. et al. (2021), “Contribution of genetic background to the radiation risk for cancer and non-cancer diseases in Ptch1+/- mice”, Radiation Research, Vol. 197/1, Radiation Research Society, https://doi.org/10.1667/RADE-20-00247.1
De Stefano, I. et al. (2016), “Nonlinear radiation-induced cataract using the radiosensitive Ptch1+/- mouse model”, Radiation Research, Vol. 186/3, The Radiation Research Society, United States, https://doi.org/10.1667/RR14440.1
De Stefano, I. et al. (2014), “The patched 1 tumor-suppressor gene protects the mouse lens from spontaneous and radiation-induced cataract”, The American Journal of Pathology, Vol. 185/1, American Society for Investigative Pathology, https://doi.org/10.1016/j.ajpath.2014.09.019
Dynlacht, J. R. et al. (2006), “Effect of estrogen on radiation-induced cataractogenesis”, Radiation Research, Vol. 165/1, United States, https://doi.org/10.1667/RR3481.1
Dynlacht, J.R. et al. (2011), “Age and Hormonal Status as Determinants of Cataractogenesis Induced by Ionizing Radiation. I. Densely Ionizing (High-LET) Radiation”, Radiation Research, Vol.175/1, Radiation Research Society, Indianapolis, https://doi.org/10.1667/RR2319.1.
Fedorenko, B.S., A.N. Abrosimova and O.A. Smirnova. (1995), “The Effect of High-Energy Accelerated Particles on the Crystalline Lens of Laboratory Animals”, Nutrition Reviews, Vol.26/5, Pleiades Publishing, Warrensburg, pp.573–88.
Garrett, J. et al. (2020), “The Protective Effect of Estrogen Against Radiation Cataractogenesis Is Dependent Upon the Type of Radiation”, Radiation Research, Vol.194/5, Radiation Research Society, Indianapolis, https://doi.org/10.1667/RADE-20-00015.1.
Gragoudas, E.S. et al. (1995), “Lens Changes after Proton Beam Irradiation for Uveal Melanoma”, American Journal of Ophthalmology, Vol.119/2, Elsevier, Amsterdam, https://doi.org/10.1016/S0002-9394(14)73868-1.
Hall, E. et al. (2006), “The relative biological effectiveness of densely ionizing heavy-ion radiation for inducing ocular cataracts in wild type versus mice heterozygous for the ATM gene”, Radiation and Environmental Biophysics, Vol.45/2, Springer, New York, https://doi.org/10.1007/S00411-006-0052-5. 
Hall, P. et al. (1999), “Lenticular opacities in individuals exposed to ionizing radiation in infancy”, Radiation Research, Vol. 152/2, Radiation Research Society, Oak Brook, https://doi.org/10.2307/3580093.
Hamada N. (2023), “Noncancer Effects of Ionizing Radiation Exposure on the Eye, the Circulatory System and beyond: Developments made since the 2011 ICRP Statement on Tissue Reactions”,. Radiation research, Vol. 200/2(2), 188–216. https://doi.org/10.1667/RADE-23-00030.1
Hamada, N., T.V. Azizova and M.P. Little. (2020), “An Update on Effects of Ionizing Radiation Exposure on the Eye”, British Institute of Radiobiology, Vol.93/1115, British Institute of Radiology, London, https://doi.org/ 10.1259/bjr.20190829.
Hamada, N. (2017), “Ionizing radiation sensitivity of the ocular lens and its dose rate dependence”, International Journal of Radiation Biology, Vol.93/10, Informa, London, https://doi.org/10.1080/09553002.2016.1266407. 
Hamada, N. and T. Sato. (2016), “Cataractogenesis following high-LET radiation exposure”, Mutation Research - Reviews in Mutation Research, Vol.770/Pt B, Elsevier, Amsterdam, https://doi.org/10.1016/j.mrrev.2016.08.005.
Hamada, N. and Y. Fujimichi. (2015), “Role of carcinogenesis related mechanisms in cataractogenesis and its implications for ionizing radiation cataractogenesis”, Cancer Letters, Vol.368/2, Elsevier, Amsterdam, https://doi.org/10.1016/j.canlet.2015.02.017.
Hamada, N. et al. (2014), “Emerging issues in radiogenic cataracts and cardiovascular disease”, Journal of Radiation Research, Vol.55/5, Oxford University Press, Oxford, https://doi.org/10.1093/jrr/rru036. 
Hamada, N. (2014), “What Are the Intracellular Targets and Intratissue Target Cells for Radiation Effects?”, Radiation Research, Vol.181/1, Radiation Research Society, Indianapolis, https://doi.org/10.1667/RR13505.1.
Hamada, N. & Y. Fujimichi (2015), “Role of carcinogenesis related mechanisms in cataractogenesis and its implications for ionizing radiation cataractogenesis”, Cancer Letters, Vol. 368/2, Elsevier, Ireland, https://doi.org/10.1016/j.canlet.2015.02.017
Hammer, G.P. et al. (2013), “Occupational Exposure to Low Doses of Ionizing Radiation and Cataract Development: A Systematic Literature Review and Perspectives on Future Studies”, Radiation and Environmental Biophysics, Vol.52/3, Springer, Berlin, https://doi.org/10.1007/s00411-013-0477-6.
Henderson, M.A. et al. (2010), “Effects of Estrogen and Gender on Cataractogenesis Induced by High-LET Radiation”, Radiation Research, Vol.173/2, Radiation Research Society, Indianapolis, https://doi.org/10.1667/RR1917.1.
Henderson, M. A. et al. (2009), “Effect of gender on radiation-induced cataractogenesis”, Radiation Research, Viol. 172/1, Radiation Research Society, pp. 129-133
ICRP. (2012), “ICRP Publication #118: ICRP Statement on Tissue Reactions and Early and Late Effects of Radiation in Normal Tissues and Organs - Threshold Doses for Tissue Reactions in a Radiation Protection Context”, Annals of the ICRP, Vol.41/1-2, Elsevier, Amsterdam, https://doi.org/10.1016/j.icrp.2012.02.001. 
Jacob, S. et al. (2011), “Ionizing Radiation as a Risk Factor for Cataract: What about Low-Dose Effects?” Journal of Clinical & Experimental Ophthalmology, Suppl.1/005, OMICS International, Hyderabad, https://doi.org/10.4172/2155-9570.S1-005.
Jacobson, B.S. (2005), “Cataracts in retired actinide-exposed radiation
workers”, Radiation Protection Dosimetry, Vol.113, Oxford University Press, Oxford, https://doi.org/10.1093/RPD/NCH427.
Jones, J.A. et al. (2007), “Cataract Formation Mechanisms and Risk in Aviation and Space Crews”, Aviation, Space and Environmental Medicine, Vol.78/4 Suppl, Aerospace Medical Association, A56-66.
Kim, I. et al. (2015), “Site specific oxidation of amino acid residues in rat lens γ-crystallin induced by low-dose γ-irradiation”, Biochemical and Biophysical Research Communications, Vol.466/4, Elsevier, Amsterdam, https://doi.org/10.1016/j.bbrc.2015.09.075. 
Kleiman, N.J. (2012), “Radiation cataract”, Annals of the ICRP, Vol.41/3-4, Elsevier, Amsterdam, https:/doi.org/10.1016/j.icrp.2012.06.018.
Kleiman, N.J. et al. (2007), “Mrad9 and Atm Haploinsufficiency Enhance Spontaneous and X-Ray-Induced Cataractogenesis in Mice”, Radiation Research, Vol.168/5, Radiation Research Society, Indianapolis, https://doi.org/10.1667/rr1122.1. Leinfelder, P.J. and E.F. Riley. (1956), “Further studies of effects of X-radiation on partially shielded lens of rabbit”, Archives of Ophthalmology, Vol.55/1, American Medical Association, Chicago, https://doi.org/10.1001/ARCHOPHT.1956.00930030086012.
Kozbenko, T. et al. (2022), “Deploying elements of scoping review methods for adverse outcome pathway development: a space travel case example”, International Journal of Radiation Biology, 1–12. https://doi.org/10.1080/09553002.2022.2110306
Laskowski, L. et al. (2022), “Environmental and industrial developments in radiation cataractogenesis”, International Journal of Radiation Biology, Vol. 98/6, Taylor & Francis, England, https://doi.org/10.1080/09553002.2020.1767820
Lehmann, P. et al. (2016), “Fitness costs of increased cataract frequency and cumulative radiation dose in natural mammalian populations from Chernobyl”, Scientific Reports, Vol. 6/1, Nature Publishing Group, England, https://doi.org/10.1038/srep19974
Lett, J.T., A.B. Cox and A.C. Lee. (1986), “Cataractogenic Potential of Ionizing Radiations in Animal Models That Simulate Man”, Advances in Space Research, Vol.6/11, Nature, Berlin, https://doi.org/ 10.1016/0273-1177(86)90305-4.
Little, M. P. et al. (2021), “Low- and moderate-dose non-cancer effects of ionizing radiation in directly exposed individuals, especially circulatory and ocular diseases: a review of the epidemiology”, International Journal of Radiation Biology, Vol. 97/6, Taylor & Francis, England, https://doi.org/10.1080/09553002.2021.1876955.
Little, M. P. et al. (2018), “Occupational radiation exposure and risk of cataract incidence in a cohort of US radiologic technologists”, European Journal of Epidemiology, Vol. 33/12, Springer, https://doi.org/10.1007/s10654-018-0435-3.
Markiewicz, E. et al. (2015), “Nonlinear ionizing radiation-induced changes in eye lens cell proliferation, cyclin D1 expression and lens shape”, Open Biology, Vol.5/4, Royal Society, London, https://doi.org/10.1098/rsob.150011.
McCarron, R. et al. (2021), “Radiation-Induced Lens Opacity and Cataractogenesis: A Lifetime Study Using Mice of Varying Genetic Backgrounds”, Radiation Research, Vol.196, Radiation Research Society, Indianapolis, https://doi.org/10.1667/RADE-20-00266.1. 
Medvedovsky, C. et al. (1994), “The Influence of Dose, Dose-Rate and Particle Fragmentation on Cataract Induction by Energetic Iron Ions”, Advances in Space Research, Vol.14/10, Elsevier, Amsterdam, https://doi.org/10.1016/0273-1177(94)90502-9.
Meecham, W.J. et al. (1994), “Anterior Segment Complications After Helium Ion Radiation Therapy for Uveal Melanoma”, Archives of Ophthalmology, Vol.112/2, American Medical Association, Chicago, https://doi.org/10.1001/ARCHOPHT.1994.01090140073026.
Menard, T. W. et al. (1986), “Radioprotection against cataract formation by WR-77913 in γ-irradiated rats”, International Journal of Radiation Oncology, Vol. 12/8, Astro, https://doi.org/10.1016/0360-3016(86)90199-9
Merriam, G.R. Jr et al. (1984), “Accelerated Heavy Particles and the Lens: I. Cataractogenic Potential”, Radiation Research, Vol.98/1, Radiation Research Society, Indianapolis, https://doi.org/10.2307/3576057.
Minamoto, A. et al. (2004), “Cataract in Atomic Bomb Survivors”, International Journal of Radiation Biology, Vol.80/5, Informa, London, https://doi.org/10.1080/09553000410001680332.
Moreau, K. and J. King. (2012), “Protein misfolding and aggregation in cataract disease and prospects for prevention”, Trends in Molecular Medicine, Vol.18/5, Elsevier Ltd, London, https://doi.org/10.1016/j.molmed.2012.03.005. 
Nakashima, E., K. Neriishi and A. Minamoto. (2006), “A Reanalysis of Atomic-Bomb Cataract Data, 2000-2002: A Threshold Analysis”, Health Physics, Vol.90/2, Lippincott Williams & Wilkins, Philadelphia, https://doi.org/10.1097/01.HP.0000175442.03596.63.
National Eye Institute (2022), Cataracts, https://www.nei.nih.gov/learn-about-eye-health/eye-conditions-and-diseases/cataracts (accessed November 29, 2022).
NCRP. (2016), “Guidance on radiation dose limits for the lens of the eye”, NCRP Commentary, Vol.26, National Council on Radiation Protection and Measurements Publications, Bethesda. 
Nefzger, M.D., R. J. Miller and T. Fujino. (1969), “Eye Findings in Atomic Bomb Survivors of Hiroshima and Nagasaki: 1963-1964”, American Journal of Epidemiology, Vol.89/2, Oxford University Press, Oxford, https://doi.org/10.1093/OXFORDJOURNALS.AJE.A120922.
Neriishi, K. et al. (2012), “Radiation dose and cataract surgery incidence in atomic bomb survivors, 1986-2005”, Radiology, Vol. 265/1, Radiological Society of North America, Oak Brook, https://doi.org/10.1148/radiol.12111947.
Otake, M. and W. J. Schull. (1990), “Radiation-Related Posterior Lenticular Opacities in Hiroshima and Nagasaki Atomic Bomb Survivors Based on the DS86 Dosimetry System”, Radiation Research, Vol.121/1, Radiation Research Society, Indianapolis, https://doi.org/10.2307/3577557.
Pawliczek, D. et al. (2021), “On the nature of murine radiation-induced subcapsular cataracts: optical coherence tomography-based fine classification, in vivo dynamics and impact on visual acuity”, Radiation Research, Vol. 197/1, Radiation Research Society, United States, https://doi.org/10.1667/RADE-20-00163.1
Rafnsson, V. et al. (2005), “Cosmic Radiation Increases the Risk of Nuclear Cataract in Airline Pilots: A Population-Based Case-Control Study”, Archives of Ophthalmology, Vol.123/8, American Medical Association, Chicago, https://doi.org/10.1001/ARCHOPHT.123.8.1102.
Ramsell, T. and R. Berry. (1966), “Recovery from x-ray damage to the lens. The effects of fractionated x-ray doses observed in rabbit lens epithelium irradiated in vivo”, The British Journal of Radiology, Vol.39/467, British Institute of Radiology, London, https://doi.org/10.1259/0007-1285-39-467-853. 
Rastegar, N., P. Eckart, M. Mertz (2002), “Radiation-induced cataract in astronauts and cosmonauts”, Graefe’s Archive for Clinical and Experimental Ophthalmology, Vol. 240/7, Springer, Germany, https://doi.org/10.1007/s00417-002-0489-4
Richards, R. (1966), “Changes in lens epithelium after x-ray or neutron irradiation (mouse and rabbit)”, Transactions of the American Ophthalmological Society, Vol.64, American Ophthalmological Society, Rochester, pp.700-34.
Riley, E. et al. (1991), “Relative Cataractogenic Effects of X Rays, Fission-Spectrum Neutrons, and 56Fe Particles: A Comparison with Mitotic Effects”, Radiation Research, Vol.125/3, Radiation Research Society, Indianapolis, https://doi.org/10.2307/3578114.
Riley, E. et al. (1989), “Comparison of Recovery from Potential Mitotic Abnormality in Mitotically Quiescent Lens Cells after X, Neutron, and 56Fe Irradiations”, Radiation Research, Vol.119/2, Radiation Research Society, Indianapolis, https://doi.org/10.2307/3577616. 
Sakashita, T., T. Sato and N. Hamada (2019), “A Biologically Based Mathematical Model for Spontaneous and Ionizing Radiation Cataractogenesis”, PLoS ONE, Vol.14/8, PLoS, San Francisco, https://doi.org/10.1371/journal.pone.0221579.
Seals, K. et al. (2016), “Radiation-Induced Cataractogenesis: A Critical Literature Review for the Interventional Radiologist”,. Cardiovasc Intervent Radiol, Vol.39, https://doi.org/10.1007/s00270-015-1207-z
Shang, F., L. Huang and A. Taylor. (1994), “Degradation of Native and Oxidized Beta-and Gamma-Crystallin Using Bovine Lens Epithelial Cell and Rabbit Reticulocyte Extracts”, Current Eye Research, Vol.13/6, Taylor & Francis, Oxfordshire, https://doi.org/10.3109/02713689408999870.
Shore, R.E. (2016), “Radiation and Cataract Risk: Impact of Recent Epidemiologic Studies on ICRP Judgments”, Mutation Research - Reviews in Mutation Research, Vol.770, Elsevier, Amsterdam, https://doi.org/10.1016/j.mrrev.2016.06.006.
Shore, R.E., K. Neriishi and E. Nakashima. (2010), “Epidemiological Studies of Cataract Risk at Low to Moderate Radiation Doses: (Not) Seeing Is Believing”, Radiation Research, Vol.174/6 B, Radiation Research Society, Indianapolis, https://doi.org/10.1667/RR1884.1.
Smith, J. (2020), “Field evidence of significant effects of radiation on wildlife at chronic low dose rates is weak and often misleading. A comment on ‘Is non-human species radiosensitivity in the lab a good indicator of that in the field? Making the comparison more robust’ by Beaugelin-Seiller et al. “, Journal of Environmental Radioactivity, Vol. 211, Elsevier, England, https://doi.org/10.1016/j.jenvrad.2019.01.007
Su, Yinping et al. (2021), “Lens opacity prevalence among the residents in high natural background radiation area in Yangjiang, China”, Journal of Radiation Research, Vol. 62/1, Oxford University Press, England, https://doi.org/10.1093/jrr/rraa073.
Tanno, B. et al. (2021), “miRNA-signature of irradiated Ptch1+/- mouse lens is dependent on genetic background”, Radiation Research, Vol. 197/1, Radiation Research Society, United States, https://doi.org/10.1667/RADE-20-00245.1
Thome, C. et al. (2018). “Deterministic Effects to the Lens of the Eye Following Ionizing Radiation Exposure: is There Evidence to Support a Reduction in Threshold Dose?”. Health Physics, Vol.114, https://doi.org/10.1097/HP.0000000000000810
Truscott, R. (2005), “Age-related nuclear cataract - Oxidation is the key”, Experimental Eye Research, Vol.80/5, Academic Press Inc, Cambridge, https://doi.org/10.1016/j.exer.2004.12.007. 
Upton, A.C. et al. (1956), “The Relative Biological Effectiveness of Neutrons, x-Rays, and Gamma Rays for the Production of Lens Opacities: Observations on Mice, Rats, Guinea-Pigs, and Rabbits”, Radiology, Vol.67/5, Radiological Society of North America, Oak Brook, https://doi.org/10.1148/67.5.686.
Uwineza, A. et al. (2019), “Cataractogenic load- A concept to study the contribution of ionizing radiation to accelerated aging in the eye lens”, Mutation Research - Reviews in Mutation Research, Vol.779, Elsevier, Amsterdam, https://doi.org/10.1016/j.mrrev.2019.02.004. 
von Sallmann, L. (1952), “Experimental studies on early lens changes after roentgen irradiation III. Effect of X-radiation on mitotic activity and nuclear fragmentation of lens epithelium in normal and cysteine-treated rabbits”, Transactions of the American Ophthalmological Society, Vol.8, American Ophthalmological Society, Rochester, https://doi.org/10.1001/archopht.1952.01700030313005.
Williams, D. (2019), “Do rodents in radioactive areas around Chernobyl Ukraine have high prevalence of cataracts?”, BSAVA Congress Proceedings, BSAVA Library, pp. 458
Worgul, B. V. et al. (2007), “Cataracts among Chernobyl Clean-up Workers: Implications Regarding Permissible Eye Exposures”, Radiation Research, Vol.167/2, Radiation Research Society, Indianapolis, https://doi.org/10.1667/RR0298.1.
Worgul, B. et al. (2005a), “Mice heterozygous for the ATM gene are more sensitive to both X-ray and heavy ion exposure than are wildtypes”, Advances in Space Research, Vol.35/2, Elsevier Ltd, London, https://doi.org/10.1016/J.ASR.2005.01.030. 
Worgul, B.V., N.J. Kleiman and J. David. (2005b), “A positive and negative bystander effect influences cataract outcome in the irradiated lens”, Investigative Ophthalmology & Visual Science, Vol.46/13, Association for Research in Vision and Ophthalmology, Rockville, pp.832
Worgul, B. et al. (2002), “Atm heterozygous mice are more sensitive to radiation-induced cataracts than are their wild-type counterparts”, PNAS, Vol.99/15, National Academy of Sciences, Washington, https://doi.org/10.1073/pnas.162349699.
Worgul, B.V., C. Medvedovsky and B. Wu. (1995), “Use of Non-Subjective Analysis of Lens Transparency in Experimental Radiation Cataract Research”, Ophthalmic Research, Vol.27/Suppl 1, Karger Publishers, Basel, https://doi.org/10.1159/000267855.
Worgul, B.V. et al. (1996), “Quantitative Assessment of the Cataractogenic Potential of Very Low Doses of Neutrons”, Radiation Research, Vol.145/3, Radiation Research Society, Indianapolis, https://doi.org/10.2307/3578991.
Worgul, B.V. et al. (1993), “Accelerated Heavy Particles and the Lens VII: The Cataractogenic Potential of 450 MeV/Amu Iron Ions”, Investigative Ophthalmology and Visual Science, Vol.34/1, Association for Research in Vision and Ophthalmology, Rockville, pp.184–93.
Worgul, B.V. et al. (1989), “Accelerated Heavy Particles and the Lens : III. Cataract Enhancement by Dose Fractionation”, Radiation Research, Vol.118/1, Radiation Research Society, Indianapolis, https://doi.org/10.2307/3577425.
Worgul, B., G. Merriam and C. Medvedovsky. (1986), “Accelerated heavy particles and the lens II. Cytopathological changes”, Investigative Ophthalmology and Visual Science, Vol.27/1, Association for Research in Vision and Ophthalmology, Rockville, pp.108-114. 
Wride, M.A. (2011), “Lens Fibre Cell Differentiation and Organelle Loss: Many Paths Lead to Clarity”, Philosophical Transactions of the Royal Society B: Biological Sciences, Vol.366/1568, Royal Society, London, https://doi.org/10.1098/rstb.2010.0324.
Wu, B., C. Medvedovsky and B.V. Worgul. (1994), “Non-Subjective Cataract Analysis and Its Application in Space Radiation Risk Assessment”, Advances in Space Research, Vol.14/10, Elsevier, Amsterdam, https://doi.org/10.1016/0273-1177(94)90504-5.
Yamada, M. et al. (2004), “Noncancer disease incidence in atomic bomb survivors, 1958–1998”, Radiation Research, Vol.161, Radiation Research Society, Indianapolis, https://doi.org/10.1667/RR3183.